MNXR158788: Steryl-Ester Acylhydrolase

Reaction: Cholesterol-Ester-Heneico + H2O = henicosanoic acid + cholesterol
Not balanced or not checked.
Compounds:
- Cholesterol-Ester-Heneico (MNXM1092261; biggM:M01494)
- H2O (WATER; mnx:WATER), H2O, charge 0, SMILES [H]O[H]
- henicosanoic acid (MNXM1106854; chebi:39248), C21H42O2, charge 0, SMILES CCCCCCCCCCCCCCCCCCCCC(=O)O
- cholesterol (MNXM726122; chebi:16113), C27H46O, charge 0, SMILES CC(C)CCC[C@@H](C)[C@H]1CC[C@H]2[C@@H]3CC=C4C[C@@H](O)CC[C@]4(C)[C@H]3CC[C@]12C

The same reaction in each source database:
- BiGG HMR_3711 (Steryl-Ester Acylhydrolase): H+ + Chsterol c + Heneicosanoic Acid = H2O H2O + Cholesterol-Ester-Heneico
